Pathway: tRNA modification
Organism: Roseobacter denitrificans (strain ATCC 33942 / OCh 114) (Erythrobacter sp. (strain OCh 114)) (Roseobacter denitrificans)

Class: tRNA modification

Member: tRNA-cytidine(32) 2-sulfurtransferase, gene ttcA (RD1_1457), UniProt Q16A99, EC 2.8.1.-
  cytidine(32) in tRNA + S-sulfanyl-L-cysteinyl-[cysteine desulfurase] + AH2 + ATP => 2-thiocytidine(32) in tRNA + L-cysteinyl-[cysteine desulfurase] + A + AMP + diphosphate + H(+) [RHEA:57048]
  Cofactors: Mg(2+), [4Fe-4S] cluster
  Location: Cytoplasm
  Evidence for the pathway: by sequence model
